# Denitrification, nitrate => nitrogen
KEGG module M00529
Class: Pathway modules > Energy metabolism > Nitrogen metabolism

## Reaction steps
(1) Nitrate => Nitrite. Nitrite + Acceptor + H2O <=> Nitrate + Reduced acceptor (R00798, EC 1.7.99.-); catalysed by nitrate reductase / nitrite oxidoreductase, alpha subunit (narG, narZ, K00370), nitrate reductase / nitrite oxidoreductase, beta subunit (narH, narY, K00371), nitrate reductase gamma subunit (narI, narV, K00374), nitrate reductase (cytochrome) (napA, K02567), nitrate reductase (cytochrome), electron transfer subunit (napB, K02568). Genes: E. coli narG, narZ, narH, narY, narI, narV, napA, napB.
Alternative to step 1: Nitrate => Nitrite. 2 Ferrocytochrome + Nitrate <=> 2 Ferricytochrome + Nitrite + H2O (R03071, EC 1.9.6.1); catalysed by nitrate reductase (cytochrome) (napA, K02567). Genes: E. coli napA.
(2) Nitrite => Nitric oxide. Nitric oxide + H2O + Ferricytochrome c <=> Nitrite + Ferrocytochrome c + H+ (R00783, EC 1.7.2.1); catalysed by nitrite reductase (NO-forming) (nirK, K00368), nitrite reductase (NO-forming) / hydroxylamine reductase (nirS, K15864). Alternatively: Nitric oxide + H2O + Oxidized azurin <=> Nitrite + Reduced azurin + H+ (R00785, EC 1.7.2.1); catalysed by nitrite reductase (NO-forming) (nirK, K00368), nitrite reductase (NO-forming) / hydroxylamine reductase (nirS, K15864).
(3) Nitric oxide => Nitrous oxide. 2 Nitric oxide + 2 Ferrocytochrome c + 2 H+ <=> Nitrous oxide + 2 Ferricytochrome c + H2O (R00294, EC 1.7.2.5); catalysed by nitric oxide reductase subunit C (norC, K02305), nitric oxide reductase subunit B (norB, K04561).
(4) Nitrous oxide => Nitrogen. Nitrogen + 2 Ferricytochrome c + H2O <=> Nitrous oxide + 2 Ferrocytochrome c + 2 H+ (R02804, EC 1.7.2.4); catalysed by nitrous-oxide reductase (nosZ, K00376).

## Required orthologs, block by block
(1) [complex of nitrate reductase / nitrite oxidoreductase, alpha subunit (narG, narZ, K00370) + nitrate reductase / nitrite oxidoreductase, beta subunit (narH, narY, K00371) + nitrate reductase gamma subunit (narI, narV, K00374)] or [complex of nitrate reductase (cytochrome) (napA, K02567) + nitrate reductase (cytochrome), electron transfer subunit (napB, K02568)]
(2) nitrite reductase (NO-forming) (nirK, K00368) or nitrite reductase (NO-forming) / hydroxylamine reductase (nirS, K15864)
(3) complex of nitric oxide reductase subunit B (norB, K04561) + nitric oxide reductase subunit C (norC, K02305)
(4) nitrous-oxide reductase (nosZ, K00376)

## Logical definition
(K00370+K00371+K00374,K02567+K02568) (K00368,K15864) (K04561+K02305) K00376

## Organisms with the complete set
340 genomes: Bacteria 340
Including Luteimonas granuli, Pseudomonas aeruginosa PAO1, Pseudomonas aeruginosa PAO1-VE13, Pseudomonas aeruginosa PAO1-VE2, Pseudomonas aeruginosa UCBPP-PA14, Pseudomonas aeruginosa LESB58

## Pathways
Nitrogen metabolism (map00910)
Metabolic pathways (map01100)
Microbial metabolism in diverse environments (map01120)
Nitrogen cycle (map01310)

## References
Cabello P et al. Nitrate reduction and the nitrogen cycle in archaea. Microbiology 150:3527-46 (2004) doi:10.1099/mic.0.27303-0
